HOMER1
Organism: Homo sapiens
Identifier: Q86YM7
Protein name: Homer protein homolog 1

Regulation collected from pathway and interaction resources:
1. FOXP3 (Forkhead box protein P3) regulates transcription of HOMER1 [HTRIdb; PMID 20554955]
2. Binding partners, no direction known: ABI3 [HPRD, HuRI, IntAct, SPIKE; PMID 16189514, 32296183]; CENPQ [HINT, HuRI, IntAct; PMID 33961781, 32296183]; FAT1 [HPRD, SPIKE; PMID 16979624]; HOMER3 [HINT, HPRD, HuRI, IntAct, SPIKE; PMID 33961781, 35271311, 9808458, 25416956, 32296183, 16189514]; NUP54 [HINT, HuRI, IntAct; PMID 33961781, 32296183]; RYR1 [BioGRID, HINT, HPRD; PMID 12810060, 12223488, 14660561]; SARG [HPRD, HuRI, IntAct, SPIKE; PMID 16189514, 19447967, 25416956, 32296183, 17145710]; TRAF5 [HINT, HuRI, IntAct; PMID 33961781, 32296183]; TRPC1 [HPRD, TRIP; PMID 14505576, 16905188, 22506990]

Intercellular roles and location: intracellular